Class: enzyme

Members:
1. furin, paired basic amino acid cleaving enzyme: FURIN (furin, paired basic amino acid cleaving enzyme)
2. membrane bound transcription factor peptidase, site 1: MBTPS1 (membrane bound transcription factor peptidase, site 1)
3. proprotein convertase subtilisin/kexin type 1: PCSK1 (proprotein convertase subtilisin/kexin type 1)
4. proprotein convertase subtilisin/kexin type 2: PCSK2 (proprotein convertase subtilisin/kexin type 2)
5. proprotein convertase subtilisin/kexin type 4: PCSK4 (proprotein convertase subtilisin/kexin type 4)
6. proprotein convertase subtilisin/kexin type 5: PCSK5 (proprotein convertase subtilisin/kexin type 5)
7. proprotein convertase subtilisin/kexin type 6: PCSK6 (proprotein convertase subtilisin/kexin type 6)
8. proprotein convertase subtilisin/kexin type 7: PCSK7 (proprotein convertase subtilisin/kexin type 7)
9. proprotein convertase subtilisin/kexin type 9: PCSK9 (proprotein convertase subtilisin/kexin type 9)
10. tripeptidyl peptidase 2: TPP2 (tripeptidyl peptidase 2)

Target family: S8: Subtilisin